Targets of RPN4
Saccharomyces cerevisiae S288C, Saccharomyces Genome Database

Regulator gene: YDL020C, stress-regulated transcription factor RPN4

Targets (113):
- LSR1, ncRNA: chromatin immunoprecipitation-chip
- PHO11 (YAR071W), acid phosphatase PHO11: microarray RNA expression level
- PIM1 (YBL022C), ATP-dependent Lon protease PIM1: chromatin immunoprecipitation-chip
- FUI1 (YBL042C), uridine permease: microarray RNA expression level
- REB1 (YBR049C), DNA-binding protein REB1: chromatin immunoprecipitation-chip
- YRO2 (YBR054W), Yro2p: microarray RNA expression level
- PHO89 (YBR296C), Pho89p: microarray RNA expression level
- FUS1 (YCL027W), Fus1p: microarray RNA expression level
- HSP30 (YCR021C), Hsp30p: microarray RNA expression level
- YIH1 (YCR059C), Yih1p: chromatin immunoprecipitation-chip
- TVS1 (YCR061W), Tvs1p: chromatin immunoprecipitation-chip
- AHC2 (YCR082W), Ahc2p: microarray RNA expression level
- MSH3 (YCR092C), mismatch repair protein MSH3: chromatin immunoprecipitation-chip
- CDC39 (YCR093W), CCR4-NOT core subunit CDC39: chromatin immunoprecipitation-chip
- STP4 (YDL048C), Stp4p: microarray RNA expression level
- CCT4 (YDL143W), chaperonin-containing T-complex subunit CCT4: chromatin immunoprecipitation-chip
- YDL144C, uncharacterized protein: chromatin immunoprecipitation-chip
- GYP7 (YDL234C), GTPase-activating protein GYP7: microarray RNA expression level
- YDR222W, uncharacterized protein: microarray RNA expression level
- PHM6 (YDR281C), Phm6p: microarray RNA expression level
- SEM1 (YDR363W-A), proteasome regulatory particle lid subunit SEM1: chromatin immunoprecipitation-chip
- RPT3 (YDR394W), proteasome regulatory particle base subunit RPT3: chromatin immunoprecipitation-chip
- RPN9 (YDR427W), proteasome regulatory particle lid subunit RPN9: chromatin immunoprecipitation-chip
- MFA1 (YDR461W), mating pheromone a: microarray RNA expression level
- RAD23 (YEL037C), Rad23p: chromatin immunoprecipitation-chip
- PRE1 (YER012W), proteasome core particle subunit beta 4: chromatin immunoprecipitation-chip; microarray RNA expression level
- RPN3 (YER021W), proteasome regulatory particle lid subunit RPN3: chromatin immunoprecipitation-chip
- FCY2 (YER056C), purine-cytosine permease: microarray RNA expression level
- PUP3 (YER094C), proteasome core particle subunit beta 3: chromatin immunoprecipitation-chip
- RAD51 (YER095W), recombinase RAD51: chromatin immunoprecipitation-chip
- SPI1 (YER150W), Spi1p: microarray RNA expression level
- GCG1 (YER163C), gamma-glutamylcyclotransferase: chromatin immunoprecipitation-chip
- CHD1 (YER164W), chromatin-remodeling ATPase CHD1: chromatin immunoprecipitation-chip
- BMH1 (YER177W), 14-3-3 family protein BMH1: chromatin immunoprecipitation-chip
- HSP12 (YFL014W), lipid-binding protein HSP12: microarray RNA expression level
- BUD27 (YFL023W), prefoldin-like protein: chromatin immunoprecipitation-chip
- EPL1 (YFL024C), Epl1p: chromatin immunoprecipitation-chip
- STE2 (YFL026W), alpha-factor pheromone receptor STE2: microarray RNA expression level
- YPI1 (YFR003C), type 1 protein phosphatase-activating protein YPI1: chromatin immunoprecipitation-chip
- RPN11 (YFR004W), proteasome regulatory particle lid subunit RPN11: chromatin immunoprecipitation-chip
- YFR006W, putative Xaa-Pro dipeptidase: microarray RNA expression level
- UBP6 (YFR010W), ubiquitin-specific protease UBP6: chromatin immunoprecipitation-chip
- PRE4 (YFR050C), proteasome core particle subunit beta 7: chromatin immunoprecipitation-chip
- MPO1 (YGL010W), 2-hydroxy-palmitic acid dioxygenase MPO1: chromatin immunoprecipitation-chip
- SCL1 (YGL011C), proteasome core particle subunit alpha 1: chromatin immunoprecipitation-chip
- ERG4 (YGL012W), delta(24(24(1)))-sterol reductase: chromatin immunoprecipitation-chip
- PDR1 (YGL013C), drug-responsive transcription factor PDR1: chromatin immunoprecipitation-chip
- AGA2 (YGL032C), Aga2p: microarray RNA expression level
- HOP2 (YGL033W), Hop2p: microarray RNA expression level
- ALG13 (YGL047W), N-acetylglucosaminyldiphosphodolichol N-acetylglucosaminyltransferase catalytic subunit ALG13: chromatin immunoprecipitation-chip
- RPT6 (YGL048C), proteasome regulatory particle base subunit RPT6: chromatin immunoprecipitation-chip
- NAB2 (YGL122C), mRNA-binding protein NAB2: chromatin immunoprecipitation-chip
- NUP49 (YGL172W), FG-nucleoporin NUP49: chromatin immunoprecipitation-chip
- XRN1 (YGL173C), chromatin-binding exonuclease XRN1: chromatin immunoprecipitation-chip
- STF2 (YGR008C), ATPase-stabilizing factor family protein: microarray RNA expression level
- TFC4 (YGR047C), transcription factor TFIIIC subunit TFC4: chromatin immunoprecipitation-chip
- UFD1 (YGR048W), polyubiquitin-binding protein UFD1: chromatin immunoprecipitation-chip
- PRE9 (YGR135W), proteasome core particle subunit alpha 3: chromatin immunoprecipitation-chip
- TPO2 (YGR138C), spermine transporter: microarray RNA expression level
- BTN2 (YGR142W), Btn2p: chromatin immunoprecipitation-chip
- RIE1 (YGR250C), Rie1p: microarray RNA expression level
- PUP2 (YGR253C), proteasome core particle subunit alpha 5: chromatin immunoprecipitation-chip
- ENO1 (YGR254W), phosphopyruvate hydratase ENO1: chromatin immunoprecipitation-chip
- PHO12 (YHR215W), acid phosphatase PHO12: microarray RNA expression level
- BAR1 (YIL015W), aspartyl protease BAR1: microarray RNA expression level
- RPN2 (YIL075C), proteasome regulatory particle base subunit RPN2: chromatin immunoprecipitation-chip; microarray RNA expression level
- PRE3 (YJL001W), proteasome core particle subunit beta 1: chromatin immunoprecipitation-chip; microarray RNA expression level
- OST1 (YJL002C), dolichyl-diphosphooligosaccharide--protein glycotransferase subunit OST1: chromatin immunoprecipitation-chip
- LSO1 (YJR005C-A), Lso1p: chromatin immunoprecipitation-chip
- POL31 (YJR006W), DNA-directed DNA polymerase delta subunit POL31: chromatin immunoprecipitation-chip
- BAT2 (YJR148W), branched-chain-amino-acid transaminase BAT2: microarray RNA expression level
- DEF1 (YKL054C), DNA damage-responsive RNA polymerase-degradation factor DEF1: chromatin immunoprecipitation-chip
- RPT1 (YKL145W), proteasome regulatory particle base subunit RPT1: chromatin immunoprecipitation-chip; microarray RNA expression level
- UBA1 (YKL210W), E1 ubiquitin-activating protein UBA1: chromatin immunoprecipitation-chip
- PTR2 (YKR093W), Ptr2p: microarray RNA expression level
- HSP104 (YLL026W), chaperone ATPase HSP104: microarray RNA expression level
- UBI4 (YLL039C), ubiquitin: chromatin immunoprecipitation-chip
- YLR162W, uncharacterized protein: microarray RNA expression level
- ACO1 (YLR304C), aconitate hydratase ACO1: microarray RNA expression level
- RPN13 (YLR421C), proteasome regulatory particle lid subunit RPN13: chromatin immunoprecipitation-chip
- DCK1 (YLR422W), guanine nucleotide exchange factor DCK1: chromatin immunoprecipitation-chip
- SST2 (YLR452C), GTPase-activating protein SST2: microarray RNA expression level
- PRE8 (YML092C), proteasome core particle subunit alpha 2: chromatin immunoprecipitation-chip
- LAF1 (YMR102C), Laf1p: microarray RNA expression level
- YMR181C, uncharacterized protein: microarray RNA expression level
- DSK2 (YMR276W), ubiquitin domain-containing protein DSK2: microarray RNA expression level
- YMR316C-A, uncharacterized protein: microarray RNA expression level
- DIA1 (YMR316W), Dia1p: microarray RNA expression level
- YNL146W, uncharacterized protein: microarray RNA expression level
- CUZ1 (YNL155W), Cuz1p: chromatin immunoprecipitation-chip; microarray RNA expression level
- NSG2 (YNL156C), Nsg2p: chromatin immunoprecipitation-chip
- YGP1 (YNL160W), Ygp1p: microarray RNA expression level
- ZWF1 (YNL241C), glucose-6-phosphate dehydrogenase: microarray RNA expression level
- RAD50 (YNL250W), MRX complex DNA-binding subunit: chromatin immunoprecipitation-chip
- NRD1 (YNL251C), Nrd1 complex RNA-binding subunit: chromatin immunoprecipitation-chip
- AGA1 (YNR044W), Aga1p: microarray RNA expression level
- CMK2 (YOL016C), calmodulin-dependent protein kinase CMK2: microarray RNA expression level
- YOL038C-A, uncharacterized protein: chromatin immunoprecipitation-chip
- PRE6 (YOL038W), proteasome core particle subunit alpha 4: chromatin immunoprecipitation-chip
- ENB1 (YOL158C), Enb1p: microarray RNA expression level
- TMC1 (YOR052C), Tmc1p: chromatin immunoprecipitation-chip
- PUP1 (YOR157C), proteasome core particle subunit beta 2: chromatin immunoprecipitation-chip
- PET123 (YOR158W), mitochondrial 37S ribosomal protein mS26 PET123: chromatin immunoprecipitation-chip
- RPT4 (YOR259C), proteasome regulatory particle base subunit RPT4: chromatin immunoprecipitation-chip
- GCD1 (YOR260W), translation initiation factor eIF2B subunit gamma: chromatin immunoprecipitation-chip
- RPN8 (YOR261C), proteasome regulatory particle lid subunit RPN8: chromatin immunoprecipitation-chip
- GPN2 (YOR262W), GTPase GPN2: chromatin immunoprecipitation-chip
- FIT2 (YOR382W), Fit2p: microarray RNA expression level
- YOR385W, uncharacterized protein: microarray RNA expression level
- CIP1 (YPL014W), Cip1p: microarray RNA expression level
- ALD6 (YPL061W), aldehyde dehydrogenase (NADP(+)) ALD6: microarray RNA expression level
- YTH1 (YPR107C), cleavage polyadenylation factor RNA-binding subunit YTH1: chromatin immunoprecipitation-chip
- RPN7 (YPR108W), proteasome regulatory particle lid subunit RPN7: chromatin immunoprecipitation-chip
